Organism: Shewanella oneidensis (strain ATCC 700550 / JCM 31522 / CIP 106686 / LMG 19005 / NCIMB 14063 / MR-1)

Sub-pathway: dUMP from dCTP (dUTP route)
Step 1 of 2: dCTP deaminase, gene dcd (SO_2616), UniProt Q8EDX5, EC 3.5.4.13
  dCTP + H2O + H(+) = dUTP + NH4(+) [RHEA:22680]
  Function: Catalyzes the deamination of dCTP to dUTP.
  Evidence for the pathway: by sequence model
Step 2 of 2: Deoxyuridine 5'-triphosphate nucleotidohydrolase, gene dut (SO_4250), UniProt Q8E9M0, EC 3.6.1.23
  dUTP + H2O = dUMP + diphosphate + H(+) [RHEA:10248]
  Cofactors: Mg(2+)
  Evidence for the pathway: by sequence model

Pathway: dUMP biosynthesis (pyrimidine metabolism) in Shewanella oneidensis (strain ATCC 700550 / JCM 31522 / CIP 106686 / LMG 19005 / NCIMB 14063 / MR-1).
